Organism: Homo sapiens
Source: PhosphoSitePlus regulatory sites

Modified sites with a known effect (1):
- T58 phosphorylation: SRRPSRLtVKYDRGQ | domain PP1_inhibitor | function: phosphorylation | note: Phosphorylated GBPI-1 inhibits PP1 activity.  Point mutant does not. | PMID 12974676

Protein: PPP1R14D (protein phosphatase 1 regulatory inhibitor subunit 14D)
Protein type: Inhibitor; Protein phosphatase, regulatory subunit
UniProt: Q9NXH3
